Candidate Homo sapiens genes, from OCR of the figure and alias matching: TF, PCBP1, STEAP3, PCBP2, CD40

Caption: A simplified model shows how PCBP2 induces cellular senescence by modulating the expression of p16INK4a and CD40 in response to iron. The lower panel of this figure shows that, at least in human ECs, PCBP2 binds to the atherosclerosis‐associated rs1333046 on the CDKN2A/B locus, regulating cellular senescence by modulating the p16INK4a expression. This will lead to upregulation of both SA‐β‐gal and γ‐H2AX. Moreover, PCBP2 also regulates CD40 expression, which is responsible for SASP gene activation via the CD40‐induced NF‐κB signaling pathway. However, it is currently not known how PCBP2 regulates CD40 expression. The upper panel shows that iron enters the cell via Tf‐TfR‐mediated endocytosis and forms a labile iron pool. The accumulated iron in the cytosol can either be stored in ferritin mediated by PCBP1 or exported out of the cell through FPN1 mediated by PCBP2, otherwise, overloaded iron can induce cellular senescence by upregulating both p16INK4a and CD40. While upregulation of p16INK4a is regulated by enhanced binding of PCBP2 to rs1333046, it is currently not known how PCBP2 regulates CD40. Consistent with this model, we show that overexpression of both FTL and FPN1 can suppress cellular senescence by reducing the intracellular labile iron pool. Tf, Transferrin; TfR, Tf receptor; DMT1, divalent metal transporter 1; STEAP3, Six‐transmembrane epithelial antigen 3
Paper: PCBP2 Regulates p16INK4a
‐Dependent Cellular Senescence in Response to Iron. Shaoyang Yan, et al. Aging Cell. 2025 Dec;24(12). PMC12686567, F8
Pathway figure: Simplified model shows how PCBP2 induces cellular senescence by modulating the expression of p16INK4a and CD40 in response to iron
